OptFlux repository model iRsp1095: Aminoacyl-tRNA biosynthesis
Organism: an organism that the file does not name
23 reactions.

- ATP + L-Alanine + tRNA(Ala) → Diphosphate + L-Alanyl-tRNA + AMP in the cytosol. alanyl-tRNA synthetase, no gene assigned.
- tRNA(Gly) + Glycine + ATP → Glycyl-tRNA(Gly) + Diphosphate + AMP in the cytosol. glycyl-tRNA synthetase, no gene assigned.
- tRNA(Asp) + ATP + L-Aspartate → Diphosphate + AMP + L-Aspartyl-tRNA(Asp) in the cytosol. aspartyl-tRNA synthetase, no gene assigned.
- tRNA(Thr) + L-Threonine + ATP → Diphosphate + L-Threonyl-tRNA(Thr) + AMP in the cytosol. threonyl-tRNA synthetase, no gene assigned.
- L-Arginine + ATP + tRNA(Arg) → Diphosphate + L-Arginyl-tRNA(Arg) + AMP in the cytosol. arginyl-tRNA synthetase, no gene assigned.
- tRNA(Pro) + ATP + L-Proline → Diphosphate + AMP + L-Prolyl-tRNA(Pro) in the cytosol. prolyl-tRNA synthetase, no gene assigned.
- L-Isoleucine + ATP + tRNA(Ile) → Diphosphate + AMP + L-Isoleucyl-tRNA(Ile) in the cytosol. isoleucyl-tRNA synthetase, no gene assigned.
- L-Lysine + ATP + tRNA(Lys) → Diphosphate + AMP + L-Lysyl-tRNA in the cytosol. lysyl-tRNA synthetase, no gene assigned.
- tRNA(Val) + L-Valine + ATP → Diphosphate + L-Valyl-tRNA(Val) + AMP in the cytosol. valyl-tRNA synthetase, no gene assigned.
- ATP + tRNA(Leu) + L-Leucine → Diphosphate + AMP + L-Leucyl-tRNA in the cytosol. leucyl-tRNA synthetase, no gene assigned.
- L-Methionine + ATP + tRNA(Met) → Diphosphate + L-Methionyl-tRNA + AMP in the cytosol. methionyl-tRNA synthetase, no gene assigned.
- L-Methionyl-tRNA + 10-Formyltetrahydrofolate → H + Tetrahydrofolate + N-Formylmethionyl-tRNA in the cytosol. methionyl-tRNA formyltransferase, no gene assigned.
- L-Serine + tRNA(Ser) + ATP → L-Seryl-tRNA(Ser) + Diphosphate + AMP in the cytosol. seryl-tRNA synthetase, no gene assigned.
- L-Cysteine + tRNA(Cys) + ATP → Diphosphate + AMP + L-Cysteinyl-tRNA(Cys) in the cytosol. cysteinyl-tRNA synthetase, no gene assigned.
- L-Tryptophan + tRNA(Trp) + ATP → Diphosphate + L-Tryptophanyl-tRNA(Trp) + AMP in the cytosol. tryptophanyl-tRNA synthetase, no gene assigned.
- tRNA(His) + ATP + L-Histidine → Diphosphate + L-Histidyl-tRNA(His) + AMP in the cytosol. histidyl-tRNA synthetase, no gene assigned.
- L-Phenylalanine + tRNA(Phe) + ATP → L-Phenylalanyl-tRNA(Phe) + Diphosphate + AMP in the cytosol. phenylalanyl-tRNA synthetase, no gene assigned.
- L-Tyrosine + ATP + tRNA(Tyr) → Diphosphate + AMP + L-Tyrosyl-tRNA(Tyr) in the cytosol. tyrosyl-tRNA synthetase, no gene assigned.
- ATP + tRNA(Asn) + L-Aspartate → Diphosphate + L-Aspartyl-tRNA(Asn) + AMP in the cytosol. L-Aspartate:tRNAAsp ligase (AMP-forming), no gene assigned.
- L-Glutamine + L-Aspartyl-tRNA(Asn) + H2O + ATP → Orthophosphate + L-Asparaginyl-tRNA(Asn) + L-Glutamate + ADP in the cytosol. aspartyl/glutamyl-tRNA amidotransferase, no gene assigned.
- tRNA(Glu) + ATP + L-Glutamate → Diphosphate + AMP + L-Glutamyl-tRNA(Glu) in the cytosol. glutamyl-tRNA synthetase, no gene assigned.
- ATP + tRNA(Gln) + L-Glutamate → Diphosphate + AMP + L-Glutamyl-tRNA(Gln) in the cytosol. RXN1408, no gene assigned.
- L-Glutamine + H2O + ATP + L-Glutamyl-tRNA(Gln) → Orthophosphate + Glutaminyl-tRNA + L-Glutamate + ADP in the cytosol. aspartyl/glutamyl-tRNA amidotransferase, no gene assigned.